Reaction: uridine + 6 UMP = U(pU)6 + 6 H2O
Not balanced or not checked.

The same reaction in each source database:
- SABIO-RK: 6 H2O + U(pU)6 = 6 UMP + Uridine

Names: phosphodiesterase I
EC numbers: 3.1.4.1 (phosphodiesterase I)
Source identifiers: SABIO-RK 11645
MetaNetX MNXR130675
